OptFlux repository model iFap484: Biotin Metabolism
Organism: Faecalibacterium prausnitzii
2 reactions and 2 genes.

reaction | equation | compartment | EC | gene rule | PMID
5DOAN: 5'-deoxyadenosine nuclosidase | H2O_H2O + 5'-Deoxyadenosine_C10H13N5O3 → Adenine_C5H5N5 + 5'-deoxyribose_C5H10O4 | cytosol | - | FAEPRAA2165_02641 | -
BIOabcpp: Biotin ABC | ATP_C10H16N5O13P3 [cytosol] + H2O_H2O [cytosol] + Biotin_C10H15N2O3S [extraorganism] → ADP_C10H15N5O10P2 [cytosol] + H+ [cytosol] + Phosphate_H3O4P [cytosol] + Biotin_C10H15N2O3S [cytosol] | several | - | FAEPRAA2165_02922 | -

Genes: FAEPRAA2165_02641, FAEPRAA2165_02922